Target: FAM91A1
Organism: Homo sapiens
Identifier: Q658Y4
Protein name: Protein FAM91A1

Regulation collected from pathway and interaction resources:
- AR (Androgen receptor) regulates transcription of FAM91A1 [HTRIdb; PMID 20610535]
- FOXP3 (Forkhead box protein P3) regulates transcription of FAM91A1 [HTRIdb; PMID 20554955]

Intercellular roles and location: intracellular